1,6-anhydro-N-acetylmuramate degradation in Actinobacillus succinogenes (strain ATCC 55618 / DSM 22257 / CCUG 43843 / 130Z)

Class: Amino-sugar metabolism

Member: N-acetylmuramic acid 6-phosphate etherase, gene murQ (Asuc_0257), UniProt A6VKY9, EC 4.2.1.126
  N-acetyl-D-muramate 6-phosphate + H2O = N-acetyl-D-glucosamine 6-phosphate + (R)-lactate [RHEA:26410]
  Evidence for the pathway: by sequence model
